Rifampin
Danio rerio, Comparative Toxicogenomics Database, MeSH D012293

Rifampin results in increased expression of mRNA:
- cyp3a65 (PMID 15922010)
